Organism: Mus musculus
Source: PhosphoSitePlus regulatory sites

Modified sites with a known effect (1):
- T57 phosphorylation: RAGETRFtDTRKDEQ | domain GTP_EFTU | process: translation, altered | note: induces Arc/Arg 3.1 translation | PMID 18614030

Protein: Eef2 (eukaryotic translation elongation factor 2)
Protein type: Translation; Translation elongation
UniProt: P58252
